aminoimidazole riboside kinase
EC 2.7.1.223
Class: Transferases > Transferring phosphorus-containing groups > Phosphotransferases with an alcohol group as acceptor
Systematic name: ATP:5-amino-1-(beta-D-ribosyl)imidazole 5'-phosphotransferase
Also called: STM4066 (locus name)

Reaction
  ATP + 5-amino-1-(beta-D-ribosyl)imidazole = ADP + 5-amino-1-(5-phospho-beta-D-ribosyl)imidazole

Reactions in KEGG
  ATP + 5-Amino-1-(beta-D-ribosyl)imidazole <=> ADP + Aminoimidazole ribotide (R12245)

Substrates
  ATP; 5-amino-1-(beta-D-ribosyl)imidazole

Products
  ADP; 5-amino-1-(5-phospho-beta-D-ribosyl)imidazole

Comment
  The enzyme, characterized from the bacterium Salmonella enterica, can phosphorylate exogeneously-provided 5-amino-1-(beta-D-ribosyl)imidazole to form 5-amino-1-(5-phospho-beta-D-ribosyl)imidazole (AIR), an important intermediate in the production of both purine mononucleotides and the hydroxymethyl pyrimidine moiety of thiamine.

Orthologs
  aminoimidazole riboside kinase (K23147)

History
  EC 2.7.1.223 created 2018

References
  Dougherty M and Downs DM. The stm4066 gene product of Salmonella enterica serovar Typhimurium has aminoimidazole riboside (AIRs) kinase activity and allows AIRs to satisfy the thiamine requirement of pur mutant strains. J Bacteriol 185:332-9 (2003) PMID:12486071
  Zhang Y et al. Crystal structure of an aminoimidazole riboside kinase from Salmonella enterica:  implications for the evolution of the ribokinase superfamily. Structure 12:1809-21 (2004) PMID:15458630
